# Quillaic acid 3-O-alpha-L-rhamnosyl-1,3-(beta-D-galactosyl-1,2)-beta-D-glucuronide <=> Quillaic acid 3-O-alpha-L-rhamnosyl-1,3-(beta-D-galactosyl-1,2)-beta-D-glucuronide-28-O-beta-D-fucoside
KEGG reaction R13156

Equation:
Quillaic acid 3-O-alpha-L-rhamnosyl-1,3-(beta-D-galactosyl-1,2)-beta-D-glucuronide <=> Quillaic acid 3-O-alpha-L-rhamnosyl-1,3-(beta-D-galactosyl-1,2)-beta-D-glucuronide-28-O-beta-D-fucoside

Compounds:
* Quillaic acid 3-O-alpha-L-rhamnosyl-1,3-(beta-D-galactosyl-1,2)-beta-D-glucuronide (C22655, C48H74O20)
* Quillaic acid 3-O-alpha-L-rhamnosyl-1,3-(beta-D-galactosyl-1,2)-beta-D-glucuronide-28-O-beta-D-fucoside (C22657, C54H84O24)

Substrate-product pairs:
* Quillaic acid 3-O-alpha-L-rhamnosyl-1,3-(beta-D-galactosyl-1,2)-beta-D-glucuronide / Quillaic acid 3-O-alpha-L-rhamnosyl-1,3-(beta-D-galactosyl-1,2)-beta-D-glucuronide-28-O-beta-D-fucoside (RC00523)

Pathways:
* Biosynthesis of various plant secondary metabolites (map00999)

Orthologs:
* quillaic acid 3-O-Xyl/L-Rha-1,3-(Gal-1,2)-GlcA 28-O-glycosyltransferase (UGT74BX1, K26487)
* 4-keto-6-deoxyglucose 4-dehydrogenase (FucSyn, K26488)

Comment:
* fucosyltransferase
* unclear reaction

References:
* Reed J et al. Elucidation of the pathway for biosynthesis of saponin adjuvants from the soapbark tree. Science 379:1252-1264 (2023) PMID:36952412
